Regulon: Glycine regulon
Species: Haemophilus parasuis SH0165
Database: RegPrecise 3
Biological process: Glycine metabolism
Effector: Glycine
Regulator family: RF00504
Regulog: Glycine - Pasteurellales
Regulator type: RNA regulatory element
Size: 1 genes in 1 operons
Method: comparative genomics reconstruction; positions are relative to the first gene's start codon

Regulated operons:
Operon glyP
  Element: TGAAGATAGCTGGAG... at -329 (score 46.3); CCTTGGAGAGATCCA... at -242 (score 56.9)
  glyP (HAPS_1007): Sodium/glycine symporter GlyP
